A lipid-related gene of Homo sapiens (LIPID MAPS Proteome Database).

EC Number: 1.3.1.70
Catalytic Activity: 4,4-dimethyl-5-alpha-cholesta-8,24-dien-3- beta-ol + NADP(+) = 4,4-dimethyl-5-alpha-cholesta-8,14,24-trien-3- beta-ol + NADPH.
Function: Involved in the conversion of lanosterol to cholesterol.
Similarity: Belongs to the ERG4/ERG24 family.
Subcellular Location: Microsome membrane ; Multi-pass membrane protein . Endoplasmic reticulum membrane ; Multi-pass membrane protein .
Tissue Specificity: Expressed in adult heart, brain, pancreas, lung, liver, skeletal muscle, kidney, ovary, prostate, and testis, but not detected in placenta, spleen, thymus, small intestine, colon (mucosal lining), or peripheral blood leukocytes.
BioCyc pathways: zymosterol biosynthesis
Reactome pathways: Activation of gene expression by SREBF (SREBP); Cholesterol biosynthesis
GO function: delta14-sterol reductase activity (IEA)
GO process: cholesterol biosynthetic process (TAS); small molecule metabolic process (TAS)
GO component: endoplasmic reticulum (TAS); endoplasmic reticulum membrane (TAS); integral component of plasma membrane (TAS); receptor complex (IDA)
Domains: Ergosterol biosynthesis ERG4/ERG24; Sterol reductase, conserved site

The entry described above is TM7SF2, transmembrane 7 superfamily member 2 (Homo sapiens).